Text mining of the figure suggests these Homo sapiens genes: CTNNB1, HMGCR, RHOA, LATS2, LATS1

Caption: A simplified scheme of the main Hippo pathway kinases and effectors and the modulating effects from main cellular metabolism regulators. Only core components of interest in our study are shown in colored shapes. The effectors YAP and TAZ are inactivated after LATS1/2-facilitated phosphorylation or, alternatively, enter the nucleus and bind to TEAD transcription factors activating the expression of genes related to cell growth. Low levels of glucose, acetyl-CoA, and MFAs favor YAP/TAZ inactivation through the AMPK, HMGCR-RhoA, and SCD1-Wnt-β-catenin pathways, respectively. Abbreviations: YAP, Yes-associated protein; TAZ, transcriptional coactivator with PDZ-binding motif; AMPK, AMP-activated protein kinase; HMGCR, HMG-CoA reductase; RhoA, Ras Homolog Family Member A; SCD1, Stearoyl-CoA-desaturase 1; MFAs, monounsaturated fatty acids.
Paper: The Impact of the Hippo Pathway and Cell Metabolism on Pathological Complete Response in Locally Advanced Her2+ Breast Cancer: The TRISKELE Multicenter Prospective Study. Eriseld Krasniqi, et al. Cancers (Basel). 2022 Oct;14(19):4835. PMC9563553, F1
Pathway figure: Impact of the Hippo Pathway and Cell Metabolism on Pathological Complete Response in Locally Advanced Her2+ Breast Cancer: The TRISKELE Multicenter Prospective Study
